Type: protein
Organism: Homo sapiens

Curated causal relations that act on it:
1. DDB1 (DNA damage-binding protein 1) up-regulates [this protein] by binding.
  Evidence (PMID 9418871; Homo sapiens, HeLa cell): We show that ddb, a putative dna repair protein, associates with the activation domain of [this protein] / expression of ddb specifically stimulated [this protein]-activated transcription
2. DDB2 (DNA damage-binding protein 2) up-regulates [this protein] by binding.
  Evidence (PMID 9418871; Homo sapiens, HeLa cell): We show that ddb, a putative dna repair protein, associates with the activation domain of [this protein] / expression of ddb specifically stimulated [this protein]-activated transcription
3. HDAC3 (Histone deacetylase 3) up-regulates [this protein] by binding.
  Evidence (PMID 23213415; Homo sapiens): Furthermore, smad7 caused hdac-1 bind to e2f-1 to form a ternary complex on chromosomal dna containing an e2f-binding motif and leading to repression in the activity of the e2f target genes.
4. TFDP1 (Transcription factor Dp-1) up-regulates the activity of [this protein] by binding.
  Evidence (PMID 14618416; Homo sapiens): DP-1 is a heterodimerization partner for members of the E2F family of transcription factors; E2F/DP-1 regulates the expression of various cellular promoters, particularly gene products that are involved in the cell cycle.
5. ATM (Serine-protein kinase ATM) stabilizes [this protein] by phosphorylation at Ser31 (ALRLLDSsQIVIISA).
  Evidence (PMID 11459832; Mus musculus): Selective induction of [this protein] in response to dna damage, mediated by atm-dependent phosphorylation. We identify a site for atm/atr phosphorylation in the amino terminus of [this protein] and we show that this site is required for atm-mediated stabilization of [this protein]. Finally, we also show that [this protein] is required for dna damaged induced apoptosis in mouse thymocytes.
6. ATR (Serine/threonine-protein kinase ATR) stabilizes [this protein] by phosphorylation at Ser31 (ALRLLDSsQIVIISA).
  Evidence (PMID 11459832; Mus musculus, thymocyte): These results thus suggest that this serine 31 residue is indeed an atm/atr phosphorylation site and in fact is the major site for atm/atr-mediated phosphorylation within [this protein]. Thus, it is possible that the atm/atr-mediated phosphorylation inhibits the binding and function of skp2 and thus prevents the normal degradation of [this protein]
7. CDK1 (Cyclin-dependent kinase 1) up-regulates [this protein] by phosphorylation at Ser332 (TDSATIVsPPPSSPP), Ser337 (IVSPPPSsPPSSLTT).
  Evidence (PMID 8087847; Homo sapiens): Association of e2f with rb inhibits its transactivation potential. phosphorylation of e2f-1 on serine residues 332 and 337 prevented its interaction with rbthese residues were phosphorylated in vivo and by p34cdc2 kinase in vitro.
8. CHEK2 (Serine/threonine-protein kinase Chk2) stabilizes [this protein] by phosphorylation at Ser364 (PLLSRMGsLRAPVDE).
  Evidence (PMID 22558186; Homo sapiens): Among these effector proteins, chk1 phosphorylates tlk12 and rad51, while brca, pik3, pml and [this protein] are chk2 substrates.
  Evidence (PMID 12717439; Homo sapiens): We report that checkpoint kinase 2 (chk2) regulates e2f-1 activity in response to the dna-damaging agent etoposide. A chk2 consensus phosphorylation site in e2f-1 is phosphorylated in response to dna damage
9. CHEK2 (Serine/threonine-protein kinase Chk2) up-regulates the activity of [this protein] by phosphorylation at Ser364 (PLLSRMGsLRAPVDE).
  Evidence (PMID 12717439; Homo sapiens): Therefore, Chk2 phosphorylates and activates E2F-1 in response to DNA damage, resulting in apoptosis.   These results suggest that the Ser 364 site is phosphorylated by Chk2 and that anti-P-Ser 364 recognises the phosphorylated site in E2F-1.
10. ERK1/2 (protein family: MAPK3, MAPK1) up-regulates the activity of [this protein] by phosphorylation.
  Evidence (PMID 23616010; Homo sapiens): Erk also undergoes rapid translocation into the nucleus, where it phosphorylates and activates a variety of transcription factor targets, including sp1, e2f, elk-1, and ap1.
11. MAPK3 (Mitogen-activated protein kinase 3) up-regulates [this protein] by phosphorylation.
  Evidence (PMID 14967450; Homo sapiens): Erk also undergoes rapid translocation into the nucleus, where it phosphorylates and activates a variety of transcription factor targets, including sp1, e2f, elk-1, and ap1
  Evidence (PMID 22802261; Homo sapiens, breast cancer cell): Erk also undergoes rapid translocation into the nucleus, where it phosphorylates and activates a variety of transcription factor targets, including sp1, e2f, elk-1, and ap1
12. PRKACA (cAMP-dependent protein kinase catalytic subunit alpha) up-regulates the activity of [this protein] by phosphorylation at Ser364 (PLLSRMGsLRAPVDE), Ser235 (TTQLRLLsEDTDSQR), Thr130 (GEKSRYEtSLNLTTK).
  Evidence (PMID 33110360; Homo sapiens, HEK-293 cell): We confirmed the phosphorylation of T130, S235, and S364 by developing monoclonal antibodies against phospho-specific forms of these sites and showed that their phosphorylation is cell cycle-dependent. According to our results, PKA-mediated phosphorylation of [this protein] by PKA inhibits proliferation and glucose uptake and induces caspase-3 activation and senescence.
13. HES6 (Transcription cofactor HES-6) increases the expression of [this protein] by transcriptional regulation (indirect).
  Evidence (PMID 19891787; Homo sapiens, breast cancer cell, neuron): Expression of hes-6 resulted in induction of e2f-1, a crucial target gene for the transcriptional repressor hes-1
14. BIRC2 (Baculoviral IAP repeat-containing protein 2) up-regulates the activity of [this protein] by ubiquitination.
  Evidence (PMID 28542143; Homo sapiens): The ability of cIAP1 to promote wt [this protein] transcriptional activity was retained by all [this protein] mutants, except the K161R/164R mutant for which cIAP1 was completely inactive and the K185R whose basal transactivation activity was weakly enhanced by cIAP1 (XREF_FIG). Here, we demonstrated that the E3-ubiquitin ligase cellular inhibitor of apoptosis 1 (cIAP1) increases [this protein] K63-poly-ubiquitination on the lysine residue 161/164 cluster, which is associated with the transcriptional factor stability and activity.
15. SMARCB1 (SWI/SNF-related matrix-associated actin-dependent regulator of chromatin subfamily B member 1) down-regulates [this protein] (indirect).
  Evidence (PMID 12226744; Homo sapiens): We show that the ectopic expression of wild-type hsnf5/ini1, but not that of truncated versions, leads to a cell cycle arrest by inhibiting the entry into s phase of mrt cells. This g1 arrest is associated with down-regulation of a subset of e2f targets including cyclin a, [this protein] and cdc6.
16. NDN (Necdin) down-regulates the activity of [this protein] by binding.
  Evidence (PMID 24392139; Mus musculus, neocortex): Necdin interacts with E2F transcription factors and suppresses [this protein]-dependent transcriptional activation of the cyclin-dependent kinase Cdk1 gene. Here we show that necdin serves as a suppressor of NPC proliferation in the embryonic neocortex.
17. RB1 (Retinoblastoma-associated protein) down-regulates the activity of [this protein] by binding.
  Evidence (PMID 8255752; Homo sapiens): E2f binds rb. E2f activation domain is the target for rb-induced repression. Rb can silence the 57 residue e2f activation domain. Rb can mask e2f residues involved in the activation process, possibly by mimicking a component of the transcriptional machinery
18. CDK7 (Cyclin-dependent kinase 7) down-regulates [this protein] by phosphorylation at Thr433 (DCDFGDLtPLDF), Ser403 (PEEFISLsPPHEALD).
  Evidence (PMID 10428966; Homo sapiens): These results suggest that tfiih-mediated phosphorylation of e2f-1 plays a role in triggering e2f-1 degradation during s phase. here we show that the e2f-1 activation domain interacts with a kinase activity which phosphorylates two sites, ser403 and thr433, within the activation domain.
19. CDK8 (Cyclin-dependent kinase 8) down-regulates [this protein] by phosphorylation at Ser375 (PVDEDRLsPLVAADS).
  Evidence (PMID 22945643; Homo sapiens): Cdk8 regulates [this protein] transcriptional activity through s375 phosphorylation.
  Evidence (PMID 18794899; Homo sapiens): [this protein] activity is also repressed by cyclin-dependent kinase-8 (CDK8), a colorectal oncoprotein. Elevated levels of CDK8 protect beta-catenin/TCF-dependent transcription from inhibition by [this protein].
20. CKM complex (complex: CCNC, CDK8, MED13L, MED12, MED13) down-regulates the activity of [this protein] by phosphorylation at Ser375 (PVDEDRLsPLVAADS).
  Evidence (PMID 22945643; Homo sapiens): Cdk8 regulates [this protein] transcriptional activity through s375 phosphorylation.
  Evidence (PMID 18794899; Homo sapiens): [this protein] activity is also repressed by cyclin-dependent kinase-8 (CDK8), a colorectal oncoprotein. Elevated levels of CDK8 protect beta-catenin/TCF-dependent transcription from inhibition by [this protein].
21. GTF2H1 (General transcription factor IIH subunit 1) destabilizes [this protein] by phosphorylation at Thr433 (DCDFGDLtPLDF), Ser403 (PEEFISLsPPHEALD).
  Evidence (PMID 10428966; in vitro): TFIIH-mediated phosphorylation of E2F-1 plays a role in triggering E2F-1 degradation during S phase. E2F-1 activation domain interacts with a kinase activity which phosphorylates two sites, Ser403 and Thr433, within the activation domain. We demonstrate that TFIIH is responsible for the E2F-1 phosphorylation observed in cell extracts and that endogenous E2F-1 interacts in vivo with p62, a component of TFIIH, during S phase.
22. MAPK8 (Mitogen-activated protein kinase 8) down-regulates the activity of [this protein] by phosphorylation.
  Evidence (PMID 10075927; Homo sapiens): JNK1 phosphorylates [this protein] in vitro, and co-transfection of JNK1 reduces the DNA binding activity of [this protein]
23. TFIIH (complex: ERCC2, ERCC3, GTF2H1, GTF2H2, GTF2H3, GTF2H2C, GTF2H5, GTF2H4, CAK complex) down-regulates [this protein] by phosphorylation at Thr433 (DCDFGDLtPLDF), Ser403 (PEEFISLsPPHEALD).
  Evidence (PMID 10428966; Homo sapiens): These results suggest that tfiih-mediated phosphorylation of e2f-1 plays a role in triggering e2f-1 degradation during s phase. here we show that the e2f-1 activation domain interacts with a kinase activity which phosphorylates two sites, ser403 and thr433, within the activation domain.
24. SCF-SKP2 (complex: SKP1, SKP2, CUL1) destabilizes [this protein] by polyubiquitination.
  Evidence (PMID 10559858; Homo sapiens, U2-OS cell): P45 SKP2 binds to a specific domain of E2F-1. We propose a model in which an SCFSKP2-dependent ubiquitination pathway contributes to the timely ubiquitination and degradation of E2F-1 in the S/G2 phases of the cell cycle.
25. HES1 (Transcription factor HES-1) represses the expression of [this protein] by transcriptional regulation (indirect).
  Evidence (PMID 19891787; Homo sapiens): We earlier identified e2f-1 as a crucial transcription factor directly inhibited by hes-1.
26. HIC1 (Hypermethylated in cancer 1 protein) represses the expression of [this protein] by transcriptional regulation (indirect).
  Evidence (PMID 19486893; Homo sapiens, fibroblast): HIC1 is also implicated in growth control since it recruits BRG1, one of the two alternative ATPases (BRM or BRG1) of SWI/SNF chromatin-remodeling complexes to repress transcription of [this protein] in quiescent fibroblasts.

Regulated entity: E2F1
Identifier: Q01094
Protein name: Transcription factor E2F1